# CDP-ribitol + G13196 <=> CMP + G13197
KEGG reaction R12818

Equation
CDP-ribitol + G13196 <=> CMP + G13197

Compounds
* CMP (C00055, C9H14N3O8P)
* CDP-ribitol (C00789, C14H25N3O15P2)

Pathways
* Teichoic acid biosynthesis (map00552)

Orthologs
* teichoic acid ribitol-phosphate transferase (licD3, K25651)
